EC 3.2.1.147: thioglucosidase (BRENDA) (part 4 of 9)
Reaction: A thioglucoside + H2O = a sugar + a thiol

Inhibitors (-) (continued):
- Co2+ (1 mM CoNO3, 66% inhibition); Raphanus sativus [Jwanny 1995]
- Co2+ (1 mM, CoCl2, 27% inhibition); Enterobacter cloacae [Tani 1974a]
- Cu+ (1 mM, CuCl, 56% inhibition); Enterobacter cloacae [Tani 1974a]
- Cu2+; Brassica rapa, Enterobacter cloacae [El-Sayed 1994, Bhat 2019]
- Cu2+ (1 mM CuCl2, 25% inhibition); Aspergillus sydowii [Ohtsuru 1969c]
- Cu2+ (1 mM CuCl2, complete inhibition); Eutrema japonicum [Ohtsuru 1979a]
- Cu2+ (1 mM CuSO4, 30% inhibition); Raphanus sativus [Jwanny 1995]
- Cu2+ (1 mM, CuCl2, 78% inhibition); Enterobacter cloacae [Tani 1974a]
- Cu2+ (25% inhibition at 10 mM); Lepidium latifolium [Bhat 2015]
- Cu2+ (strong); Brassica napus [MacLeod 1987]
- cysteamine (strong inhibition of formation of allyl isothiocyanate in presence of Fe2+ at pH 6.5 and at pH 5.0, little influence on glucose production from sinigrin); Brassica juncea [Uda 1986a]
- D-glucose; Lepidium latifolium [Bhat 2015]
- D-glucose (inhibits at 5 mM); Lepidium latifolium [Bhat 2019]
- delta-gluconolactone; Enterobacter cloacae, Aspergillus niger [Tani 1974a, Bhat 2019]
- delta-gluconolactone (1 mM, 62% inhibition); Aspergillus niger [Ohtsuru 1973a]
- delta-gluconolactone (10 mM, 68% inhibition); Aspergillus sydowii [Ohtsuru 1969c]
- delta-gluconolactone (poor noncompetitive inhibitor); Sinapis alba [Botti 1995]
- diisopropyl fluorophosphate (1 mM, 18% inhibition); Aspergillus niger [Ohtsuru 1973a]
- DTT (strong inhibition of formation of allyl isothiocyanate in presence of Fe2+ at pH 6.5 and at pH 5.0, little influence on glucose production from sinigrin); Brassica juncea [Uda 1986a]
- EDTA; Eutrema japonicum, Enterobacter cloacae, Raphanus sativus [Ohtsuru 1979a, Tani 1974a, Jwanny 1995]
- EDTA (1 mM, 20% inhibition); Aspergillus niger [Ohtsuru 1973a]
- EDTA (strong inhibition); Enterobacter cloacae [Bhat 2019]
- Fe2+; Enterobacter cloacae [Bhat 2019]
- Fe2+ (1 mM FeSO4, 42% inhibition); Aspergillus sydowii [Ohtsuru 1969c]
- Fe2+ (1 mM FeSO4, 61% inhibition); Raphanus sativus [Jwanny 1995]
- Fe2+ (1 mM, FeCl2, 68% inhibition); Enterobacter cloacae [Tani 1974a]
- Fe2+ (at pH 4.5 and 5.5 the formation of isothiocyanate is strongly inhibited, depressed effect at pH 6.5, no effect at pH 7.5. No inhibition of glucose liberation); Brassica juncea [Uda 1986b]
- Fe2+ (slightly suppresses reaction but causes a significant effect by directing degradation of 2-hydroxybut-3-enylglucosinolate to 1-cyano-2-hydroxy-3-ene rather than to 5-vinyloxazolidine-2-thione); Brassica napus [MacLeod 1987]
- Fe3+ (1 mM FeCl3, 16% inhibition); Eutrema japonicum [Ohtsuru 1979a]
- Fe3+ (1 mM FeCl3, 26% inhibition); Aspergillus niger [Ohtsuru 1973a]
- Fe3+ (1 mM, FeCl3, 18% inhibition); Enterobacter cloacae [Tani 1974a]
- Fluorodinitrobenzene (rate of inhibition is accelerated by 1 mM ascorbic acid); Sinapis sp. [Ohtsuru 1973c]
- fluridon (glucosinolate content and isothiocyanate formation are reduced by 46.51% and 38.01%, respectively, in fluridon (Flu)-treated sprouts); Brassica oleracea [Wang 2015]
- fructose; Enterobacter cloacae [Tani 1974a]
- fructose (1.0 M, 16% inhibition in presence of ascorbate); Brassica juncea [Tsuruo 1968b]
- galactose; Enterobacter cloacae [Tani 1974a]
- galactose (1.0 M, 22% inhibition in presence of ascorbate); Brassica juncea [Tsuruo 1968b]
- glucoraphanin (substrate inhibition, kinetics, overview); Brassica oleracea var. italica [Roman 2018]
- glucose; Enterobacter cloacae [Tani 1974a]
- glucose (1.0 M, 22% inhibition in presence of ascorbate, competitive. No inhibition in absence of ascorbate); Brassica juncea [Tsuruo 1968b]
- glucose (very weak inhibition); Raphanus sativus [Shikita 1999]
- Hg2+; Aspergillus niger, Enterobacter cloacae [Bhat 2019]
- HgCl2 (1 mM HgCl2, 89% inhibition); Aspergillus sydowii [Ohtsuru 1969c]
- HgCl2 (1 mM HgCl2, 93% inhibition); Eutrema japonicum [Ohtsuru 1979a]
- HgCl2 (1 mM HgCl2, 95% inhibition); Aspergillus niger [Ohtsuru 1973a]
- HgCl2 (1 mM, HgCl2, 87% inhibition); Enterobacter cloacae [Tani 1974a]
- K2SO4 (1 mM, complete inhibition); Raphanus sativus [Jwanny 1995]
- KNO3 (activates in absence of ascorbate, inhibits in presence of 1 mM ascorbate); Brassica juncea [Tsuruo 1968a]
- L-Cys; Raphanus sativus [Jwanny 1995]
- L-Cys (5 mM, and 2.5 mM Fe2+, pH 5.0 or 6.5, strong inhibition of formation of allyl isothiocyanate); Brassica juncea [Uda 1986a]
- maltose; Enterobacter cloacae [Tani 1974a]
- maltose (1.0 M, 33% inhibition in absence of ascorbate, 6% inhibition in presence of ascorbate); Brassica juncea [Tsuruo 1968b]
- mannose; Enterobacter cloacae [Tani 1974a]
- mannose (1.0 M, 13% inhibition in presence of ascorbate); Brassica juncea [Tsuruo 1968b]
- methyl jasmonate (spraying exogenous plant hormone methyl jasmonate upon radish sprout decreases the activity of myrosinase and the amount of 4-methylthio-3-butenylisothiocyanate but increases the total phenolic content which results in increased 2,2-diphenyl-1-picrylhydrazyl free radical scavenging capacity); Raphanus sativus [Kim 2006]
- methyl-beta-D-glucopyranoside; Enterobacter cloacae [Tani 1974a]
- methyl-beta-D-glucopyranoside (0.1 M, 21% inhibition); Aspergillus sydowii [Ohtsuru 1969c]
- Mg2+; Lepidium latifolium [Bhat 2015]
- Mg2+ (1 mM MgCl2, 23% inhibition); Aspergillus niger [Ohtsuru 1973a]
- Mg2+ (1 mM MgSO4, 93% inhibition); Raphanus sativus [Jwanny 1995]
- Mg2+ (1 mM, MgCl2, 22% inhibition); Enterobacter cloacae [Tani 1974a]
- Mn2+; Lepidium latifolium [Bhat 2015]
- Monochlorotrifluoro-p-benzoquinone; Sinapis sp. [Ohtsuru 1973c]
- NaBr (1 mM, 16% inhibition); Aspergillus niger [Ohtsuru 1973a]
- NaBr (activates in absence of ascorbate, inhibits in presence of 1 mM ascorbate); Brassica juncea [Tsuruo 1968a]
- NaCl (0.5 M, 30% inhibition, 2 M, complete inhibition); Lepidium sativum [Iori 1996]
- NaCl (enzyme activity is progressively inhibited by NaCl addition to the reactions and is completely inhibited at 1 M NaCl); Carica papaya [Nong 2010]
- NaCl (inhibits, completely at 1 M); Carica papaya [Wang 2009]
- NaNO3 (activates in absence of ascorbate, inhibits in presence of 1 mM ascorbate); Brassica juncea [Tsuruo 1968a]
- Ni2+ (1 mM, NiCl2, 30% inhibition); Enterobacter cloacae [Tani 1974a]
- p-diazabenzenesulfonic acid; Sinapis sp. [Ohtsuru 1973c]
- p-mercuribenzoate; Eutrema japonicum, Sinapis sp. [Ohtsuru 1979a, Ohtsuru 1973c]
- p-mercuribenzoate (0.1 mM, strong inhibition); Brassica juncea [Ohtsuru 1979b]
- p-nitrophenyl-beta-D-glucopyranoside; Enterobacter cloacae [Tani 1974a]
- p-nitrophenyl-beta-D-glucopyranoside (0.05 M, 31% inhibition); Aspergillus sydowii [Ohtsuru 1969c]
- Pb2+; Brassica rapa [El-Sayed 1994]
- Pb2+ (1 mM Pb-acetate, 60% inhibition); Raphanus sativus [Jwanny 1995]
- PCMB; Sinapis sp., Raphanus sativus [Ohtsuru 1973c, Jwanny 1995]
- PCMB (0.06 mM, 91% inhibition); Aspergillus niger [Ohtsuru 1973a]
- phenyl-beta-D-glucopyranoside; Enterobacter cloacae [Tani 1974a]
- phenyl-beta-D-glucopyranoside (0.1 M, 52% inhibition); Aspergillus sydowii [Ohtsuru 1969c]
- S-(2-hydroxyethyl)phenylacetothiohydroximate-O-sulfate (10 mM, 23% inhibition); Sinapis alba [Bourderioux 2005]
- S-(3-hydroxypropyl)phenylacetothiohydroximate-O -sulfate (1 mM, 70% inhibition. IC50: 0.44 mM); Sinapis alba [Bourderioux 2005]
- S-(4-hydroxybutyl)phenylacetothiohydroximate-O-sulfate (1 mM, 88% inhibition. IC50: 0.25 mM); Sinapis alba [Bourderioux 2005]
- S-ethyl phenylacetothiohydroximate-O -sulfate (1 mM, 67% inhibition. IC50: 0.58 mM); Sinapis alba [Bourderioux 2005]
- Salicin; Enterobacter cloacae [Tani 1974a]
- Salicin (0.1 M, 1% inhibition in presence of ascorbate, 6% inhibition in absence of ascorbate); Brassica juncea [Tsuruo 1968b]
- Salicin (0.1 M, 15% inhibition); Aspergillus niger [Ohtsuru 1973a]
- Salicin (0.1 M, 22% inhibition); Aspergillus sydowii [Ohtsuru 1969c]
- SDS; Lepidium latifolium [Bhat 2015]
- sinigrin (competitive inhibition of hydrolysis of p-nitrophenyl beta-glucoside); Aspergillus sydowii [Ohtsuru 1969b]
- sinigrin (substrate inhibition); Brassica oleracea [Mahn 2014]
- sinigrin (substrate inhibition, kinetics, overview); Brassica oleracea var. italica [Roman 2018]
- Sn2+; Aspergillus niger [Bhat 2019]
- Sn2+ (1 mM, SnCl2, 66% inhibition); Aspergillus niger [Ohtsuru 1973a]
- SO42-; Raphanus sativus [Shikita 1999]
- sorbitol; Enterobacter cloacae [Tani 1974a]
- Sr2+ (1 mM, SrCl2, 21% inhibition); Enterobacter cloacae [Tani 1974a]
- sucrose; Enterobacter cloacae [Tani 1974a]
- thiobenzoate (strong inhibition of formation of allyl isothiocyanate in presence of Fe2+ at pH 6.5 and at pH 5.0); Brassica juncea [Uda 1986a]
- Thiomalate (strong inhibition of formation of allyl isothiocyanate in presence of Fe2+ at pH 6.5 and at pH 5.0); Brassica juncea [Uda 1986a]
- Thiophenol (strong inhibition of formation of allyl isothiocyanate in presence of Fe2+ at pH 6.5 and at pH 5.0, little influence on glucose production from sinigrin); Brassica juncea [Uda 1986a]
- Trinitrobenzenesulfonic acid; Eutrema japonicum [Ohtsuru 1979a]
- Trinitrobenzenesulfonic acid (rate of inhibition is accelerated by 1 mM ascorbic acid); Sinapis sp. [Ohtsuru 1973c]
- xylose (1.0 M, 13% inhibition); Brassica juncea [Tsuruo 1968b]
- Zn2+; Lepidium latifolium [Bhat 2015]
- Zn2+ (1 mM ZnCl2, 28% inhibition); Aspergillus niger [Ohtsuru 1973a]
- Zn2+ (1 mM ZnSO4, 37% inhibition); Raphanus sativus [Jwanny 1995]
- Zn2+ (1 mM, ZnCl2, 45% inhibition); Enterobacter cloacae [Tani 1974a]

Ki:
- 0.368 mM for sinigrin (sinigrin substrate inhibition, Michaelis-Menten modelling, pH 7.0, 40°C); Brassica oleracea [Mahn 2014]

IC50:
- 0.25 mM for S-(4-hydroxybutyl)phenylacetothiohydroximate-O-sulfate (1 mM, 88% inhibition. IC50: 0.25 mM); Sinapis alba [Bourderioux 2005]
- 0.44 mM for S-(3-hydroxypropyl)phenylacetothiohydroximate-O -sulfate (1 mM, 70% inhibition. IC50: 0.44 mM); Sinapis alba [Bourderioux 2005]
- 0.58 mM for S-ethyl phenylacetothiohydroximate-O -sulfate (1 mM, 67% inhibition. IC50: 0.58 mM); Sinapis alba [Bourderioux 2005]
- 5 mM for (3-sulfato)propyl 1-thio-beta -D-glucopyranoside (IC50: 5 mM); Sinapis alba [Bourderioux 2005]

KM:
- kinetics modeling: Michaelis-Menten model (M-M), two-binding sites model (TBSM), and Michaelis-Menten with substrate inhibition (MMSI) model. The TBSM represents more accurately the system behaviour, with the highest R2 values, equal to 97.3% for glucoraphanin and 98.4% for sinigrin; Brassica oleracea var. italica [Roman 2018]
- the Km value of the fungus myrosinase is 20fold higher compared to the non-activated plant myrosinase; Aspergillus sydowii [Bhat 2019]
- 0.0111 mM for sinigrin (recombinant enzyme TGG2, pH 5.5, 37°C); Arabidopsis thaliana [Zhou 2012]
- 0.0144 mM for sinigrin (recombinant enzyme TGG1, pH 5.5, 37°C); Arabidopsis thaliana [Zhou 2012]
- 0.023 mM for sinigrin (in absence of ascorbate); Raphanus sativus [Shikita 1999]
- 0.03 mM for sinigrin (isoenzyme RC, without ascorbic acid); Brassica napus [Bjoerkman 1973]
- 0.033 mM for 4-deoxyglucotropaeolin; Lepidium sativum [Iori 1996]
- 0.045 mM for sinigrin; Brassica rapa [El-Sayed 1994]
- 0.045 mM for sinigrin (pH 5.5, isozyme TGG1); Arabidopsis thaliana [Andersson 2009]
- 0.05 mM for sinigrin (isoenzyme RA, without ascorbic acid); Brassica napus [Bjoerkman 1973]
- 0.05 mM for sinigrin (recombinant enzyme TGG2, pH 5.5, 37°C, in presence of ascorbate); Arabidopsis thaliana [Zhou 2012]
- 0.06 mM for sinigrin (isoenzyme RB, without ascorbic acid); Brassica napus [Bjoerkman 1973]
- 0.06 mM for sinigrin (isoenzyme SB, without ascorbic acid); Sinapis alba [Bjoerkman 1973]
- 0.068 mM for 6-deoxyglucotropaeolin; Lepidium sativum [Iori 1996]
- 0.07 mM for sinigrin; Brassica napus [Bones 1989]
- 0.075 mM for glucotropaeolin; Lepidium sativum [Iori 1996]
- 0.086 mM for sinigrin (Michaelis-Menten modelling, pH 7.0, 40°C); Brassica oleracea [Mahn 2014]
- 0.094 mM for sinigrin (in presence of 0.05 M NaCl); Brassica juncea [Tsuruo 1968a]
- 0.1 mM for p-nitrophenyl-beta-D-glucoside; Aspergillus sydowii [Ohtsuru 1969b]
- 0.108 mM for sinigrin (recombinant enzyme TGG1, pH 5.5, 37°C, in presence of ascorbate); Arabidopsis thaliana [Zhou 2012]
- 0.11 mM for gluconasturtiin (recombinant enzyme, pH 5.5, 37°C); Armoracia rusticana [Loebers 2014]
- 0.115 mM for sinigrin; Lepidium sativum [Durham 1989]
- 0.14 mM for progoitrin (37°C, without ascorbic acid); Crambe hispanica subsp. abyssinica [Bernardi 2003]
- 0.156 mM for sinigrin (at pH 7.0, at 30°C); Sinapis alba [Palmieri 1982]
- 0.162 mM for sinigrin (pH 6.0, 37°C, with 1 mM GSH); Lepidium latifolium [Bhat 2015]
- 0.17 mM for sinigrin (37°C, without ascorbic acid); Crambe hispanica subsp. abyssinica [Bernardi 2003]
- 0.17 mM for sinigrin (isoenzyme SC, without ascorbic acid); Sinapis alba [Bjoerkman 1973]
- 0.171 mM for sinigrin (pH 6.0, 37°C, without GSH); Lepidium latifolium [Bhat 2015]
- 0.18 mM for sinigrin (in absence of ascorbate); Brassica juncea [Tsuruo 1968b]
- 0.18 mM for sinigrin (in presence of 0.5 M NaCl); Brassica juncea [Tsuruo 1968a]
- 0.24 mM for epi-progoitrin (37°C, without ascorbic acid); Crambe hispanica subsp. abyssinica [Bernardi 2003]
- 0.245 mM for sinigrin (pH 5.5, isozyme TGG4); Arabidopsis thaliana [Andersson 2009]
- 0.25 mM for sinigrin (in presence of 0.5 mM ascorbate); Raphanus sativus [Shikita 1999]
- 0.25 mM for sinigrin (isoenzyme SA, in presence of 1 mM ascorbic acid); Sinapis alba [Bjoerkman 1973]
- 0.26 mM for sinigrin (in presence of 0.05 M NaCl and 1 mM ascorbate); Brassica juncea [Tsuruo 1968a]
- 0.3 mM for sinigrin (isoenzyme RC in presence of 1 mM ascorbic acid); Brassica napus [Bjoerkman 1973]
- 0.3 mM for sinigrin (isoenzyme SB, in presence of 1 mM ascorbic acid); Sinapis alba [Bjoerkman 1973]
- 0.37 mM for sinigrin; Enterobacter cloacae [Tani 1974a]
- 0.4 mM for sinigrin (isoenzyme RA and RB, in presence of 1 mM ascorbic acid); Brassica napus [Bjoerkman 1973]
- 0.4 mM for sinigrin (isoenzyme SC, in presence of 1 mM ascorbic acid); Sinapis alba [Bjoerkman 1973]
- 0.41 mM for sinigrin (37°C, pH 4.5); Brevicoryne brassicae [Pontoppidan 2001]
- 0.42 mM for sinigrin (with H2O or 6.25 M methanol as solvent); Sinapis alba [Botti 1995]
- 0.43 mM for epi-progoitrin (37°C, with 20 mM ascorbic acid); Crambe hispanica subsp. abyssinica [Bernardi 2003]
- 0.47 mM for sinigrin; Eutrema japonicum, Raphanus sativus [Ohtsuru 1979a, Jwanny 1995]
- 0.52 mM for glucotropaeolin (37°C, pH 4.5); Brevicoryne brassicae [Pontoppidan 2001]
- 0.53 mM for sinigrin (recombinant enzyme, pH 5.5, 37°C); Armoracia rusticana [Loebers 2014]
- 0.54 mM for sinigrin (with acetonitrile as solvent); Sinapis alba [Botti 1995]
- 0.547 mM for sinigrin (pH 5.5, isozyme TGG5); Arabidopsis thaliana [Andersson 2009]
- 0.57 mM for sinigrin (with 12.5 M methanol as solvent); Sinapis alba [Botti 1995]
- 0.57 mM for sinigrin (with 6.25 M ethanol as solvent); Sinapis alba [Botti 1995]
- 0.64 mM for sinigrin (in presence of 2.5 M NaCl); Brassica juncea [Tsuruo 1968a]
- 0.71 mM for p-nitrophenyl beta-D-glucopyranoside; Enterobacter cloacae [Tani 1974a]
- 0.87 mM for sinigrin (with dioxane as solvent); Sinapis alba [Botti 1995]
- 0.92 mM for sinigrin (in presence of 0.5 M NaCl and 1 mM ascorbate); Brassica juncea [Tsuruo 1968a]
- 0.93 mM for sinigrin (in presence of 1 mM ascorbate); Brassica juncea [Tsuruo 1968b]
- 0.96 mM for sinigrin (free enzyme, at pH 6.5 and 37°C); Sinapis alba [Braschi 2011]
- 1 mM for sinigrin (30°C, pH 6.8); Brassica napus [Haertel 2002]
- 1.1 mM for progoitrin (37°C, with 20 mM ascorbic acid); Crambe hispanica subsp. abyssinica [Bernardi 2003]
- 1.5 mM for 4-nitrophenyl beta-D-glucopyranoside; Aspergillus niger [Ohtsuru 1973a]
- 12 mM for p-nitrophenyl-beta-D-glucopyranoside (with 12.5 M methanol as solvent); Sinapis alba [Botti 1995]
- 14 mM for p-nitrophenyl-beta-D-glucopyranoside (in absence of ascorbate); Raphanus sativus [Shikita 1999]
- 16.81 mM for 4-nitrophenyl beta-D-glucopyranoside (recombinant enzyme, pH 5.5, 37°C); Armoracia rusticana [Loebers 2014]
- 17 mM for p-nitrophenyl-beta-D-glucopyranoside (with acetonitrile as solvent); Sinapis alba [Botti 1995]
- 2.24 mM for sinigrin (pH 6.0, 37°C); Carica papaya [Wang 2009]
- 2.78 mM for sinigrin (in presence of 2.5 M NaCl and 1 mM ascorbate); Brassica juncea [Tsuruo 1968a]
- 2.82 mM for sinigrin (pH not specified in the publication, at 37°C); Carica papaya [Nong 2010]
- 28 mM for 4-nitrophenyl beta-D-glucopyranoside (pH 5.5, isozyme TGG4); Arabidopsis thaliana [Andersson 2009]
- 3.3 mM for sinigrin; Aspergillus niger [Ohtsuru 1973a]
- 3.6 mM for sinigrin; Aspergillus sydowii [Ohtsuru 1969a]
- 30 mM for p-nitrophenyl-beta-D-glucopyranoside (with 6.25 M methanol as solvent); Sinapis alba [Botti 1995]
- 34 mM for 4-nitrophenyl beta-D-glucopyranoside (pH 5.5, isozyme TGG1); Arabidopsis thaliana [Andersson 2009]
- 4 mM for p-nitrophenyl-beta-D-glucopyranoside (with dioxane as solvent); Sinapis alba [Botti 1995]
- 49 mM for p-nitrophenyl-beta-D-glucopyranoside (with 0.2 M methanol as solvent); Sinapis alba [Botti 1995]
- 51 mM for p-nitrophenyl-beta-D-glucopyranoside (with 6.25 M ethanol as solvent); Sinapis alba [Botti 1995]
- 6.28 mM for sinigrin (enzyme immobilized into Ca-polygalacturonate, at pH 6.5 and 37°C); Sinapis alba [Braschi 2011]
- 61 mM for p-nitrophenyl-beta-D-glucopyranoside (with water as solvent); Sinapis alba [Botti 1995]
- 80 mM for 4-nitrophenyl beta-D-glucopyranoside (pH 5.5, isozyme TGG5); Arabidopsis thaliana [Andersson 2009]

kcat:
- 0.26 s-1 for sinigrin (recombinant enzyme TGG2, pH 5.5, 37°C); Arabidopsis thaliana [Zhou 2012]
- 0.33 s-1 for sinigrin (pH 6.0, 37°C, without GSH); Lepidium latifolium [Bhat 2015]
- 0.38 s-1 for sinigrin (recombinant enzyme TGG1, pH 5.5, 37°C); Arabidopsis thaliana [Zhou 2012]
- 0.75 s-1 for sinigrin (pH 6.0, 37°C, with 1 mM GSH); Lepidium latifolium [Bhat 2015]
- 1.2 s-1 for 4-nitrophenyl beta-D-glucopyranoside (pH 5.5, isozyme TGG1); Arabidopsis thaliana [Andersson 2009]
- 1.6 s-1 for 3-deoxyglucotropaeolin; Lepidium sativum [Iori 1996]
- 10.69 s-1 for sinigrin (pH 5.5, 37°C); Armoracia rusticana [Loebers 2014]
- 10.7 s-1 for sinigrin (recombinant enzyme TGG1, pH 5.5, 37°C, in presence of ascorbate); Arabidopsis thaliana [Zhou 2012]
- 12 s-1 for sinigrin (pH 5.5, isozyme TGG4); Arabidopsis thaliana [Andersson 2009]
- 17 s-1 for 4-nitrophenyl beta-D-glucopyranoside (pH 5.5, isozyme TGG5); Arabidopsis thaliana [Andersson 2009]
- 187 s-1 for sinigrin (30°C, pH 6.8); Brassica napus [Haertel 2002]
- 2.11 s-1 for sinigrin (in absence of ascorbate); Raphanus sativus [Shikita 1999]
- 2.3 s-1 for sinigrin (pH 5.5, isozyme TGG1); Arabidopsis thaliana [Andersson 2009]
- 22.8 s-1 for glucotropaeolin (37°C, pH 4.5); Brevicoryne brassicae [Pontoppidan 2001]
- 28.4 s-1 for sinigrin (pH 6.0, 37°C); Carica papaya [Wang 2009]
- 287 s-1 for sinigrin (in presence of 0.5 mM ascorbate); Raphanus sativus [Shikita 1999]
- 3-6 s-1 for sinigrin (37°C, pH 4.5); Brevicoryne brassicae [Pontoppidan 2001]
- 3.1 s-1 for 4-deoxyglucotropaeolin; Lepidium sativum [Iori 1996]
- 4.21 s-1 for 4-nitrophenyl beta-D-glucopyranoside (pH 5.5, 37°C); Armoracia rusticana [Loebers 2014]
- 46 s-1 for sinigrin (pH 5.5, isozyme TGG5); Arabidopsis thaliana [Andersson 2009]
- 6.04 s-1 for sinigrin (recombinant enzyme TGG2, pH 5.5, 37°C, in presence of ascorbate); Arabidopsis thaliana [Zhou 2012]
- 65.3 s-1 for sinigrin (pH not specified in the publication, at 37°C); Carica papaya [Nong 2010]
- 65.6 s-1 for glucotropaeolin; Lepidium sativum [Iori 1996]
- 7.3 s-1 for 4-nitrophenyl beta-D-glucopyranoside (pH 5.5, isozyme TGG4); Arabidopsis thaliana [Andersson 2009]
- 8.91 s-1 for gluconasturtiin (pH 5.5, 37°C); Armoracia rusticana [Loebers 2014]
- 9.4 s-1 for 6-deoxyglucotropaeolin; Lepidium sativum [Iori 1996]

kcat/KM:
- 0.035 mM-1 s-1 for 4-nitrophenyl beta-D-glucopyranoside (pH 5.5, isozyme TGG1); Arabidopsis thaliana [Andersson 2009]
- 0.21 mM-1 s-1 for 4-nitrophenyl beta-D-glucopyranoside (pH 5.5, isozyme TGG5); Arabidopsis thaliana [Andersson 2009]
- 0.26 mM-1 s-1 for 4-nitrophenyl beta-D-glucopyranoside (pH 5.5, isozyme TGG4); Arabidopsis thaliana [Andersson 2009]
- 0.26 mM-1 s-1 for 4-nitrophenyl beta-D-glucopyranoside (recombinant enzyme, pH 5.5, 37°C); Armoracia rusticana [Loebers 2014]
- 13 mM-1 s-1 for sinigrin (pH 6.0, 37°C); Carica papaya [Wang 2009]
- 20.16 mM-1 s-1 for sinigrin (recombinant enzyme, pH 5.5, 37°C); Armoracia rusticana [Loebers 2014]
- 23 mM-1 s-1 for sinigrin (pH not specified in the publication, at 37°C); Carica papaya [Nong 2010]
- 48 mM-1 s-1 for sinigrin (pH 5.5, isozyme TGG4); Arabidopsis thaliana [Andersson 2009]
- 53 mM-1 s-1 for sinigrin (pH 5.5, isozyme TGG1); Arabidopsis thaliana [Andersson 2009]
- 83.13 mM-1 s-1 for gluconasturtiin (recombinant enzyme, pH 5.5, 37°C); Armoracia rusticana [Loebers 2014]
- 85 mM-1 s-1 for sinigrin (pH 5.5, isozyme TGG5); Arabidopsis thaliana [Andersson 2009]

Specific activity:
- direct ultraviolet spectrophotometric assay; Sinapis alba [Palmieri 1982]
- the specific myrosinase activity in wild type seeds ranges from 0.1186-0.4263 micromol glucose/min/mg protein; Brassica napus [Ahuja 2011]
- the water contents vary from fresh broccoli with 90% water content to almost complete dry broccoli with 10% water content. The water content values are related to the aw values (partial vapor pressure of water in a substance divided by the standard state partial vapor pressure of water) in a non-linear relationship that is the moisture isotherm curve. Highest activity at 70°C with 31% water content, overview; Brassica oleracea [Oliviero 2014]
- 0.018 µmol/min/mg (plant crude extract, pH and temperature not specified in the publication); Moringa oleifera [Wade 2015a]
- 0.04 µmol/min/mg (mobile enzyme fraction, pH and temperature not specified in the publication); Moringa oleifera [Wade 2015a]
- 0.058 µmol/min/mg (plant crude extract, pH and temperature not specified in the publication); Sinapis alba [Wade 2015a]
- 0.059 µmol/min/mg (plant crude extract, pH and temperature not specified in the publication); Brassica oleracea [Wade 2015a]
- 0.069 µmol/min/mg (plant crude extract, pH and temperature not specified in the publication); Raphanus sativus [Wade 2015a]
- 0.238 µmol/min/mg (mobile enzyme fraction, pH and temperature not specified in the publication); Raphanus sativus [Wade 2015a]
- 0.263 µmol/min/mg (mobile enzyme fraction, pH and temperature not specified in the publication); Sinapis alba [Wade 2015a]
- 0.322 µmol/min/mg (mobile enzyme fraction, pH and temperature not specified in the publication); Brassica oleracea [Wade 2015a]
- 0.48 µmol/min/mg (crude enzyme, pH 7.5, 25°C, substrate sinigrin); Sinapis alba [Okunade 2015]
- 0.58 µmol/min/mg (hydrolysis of p-nitrophenyl beta-glucoside); Aspergillus niger [Ohtsuru 1973a]
- 0.69-2.04 µmol/min/mg (enzyme from florets of the different cultivars, pH not specified in the publication, glucose assay, 40°C); Brassica oleracea [Dosz 2014]
- 0.73-0.86 µmol/min/mg (enzyme from roots of the different cultivars, pH not specified in the publication, glucose assay, 40°C); Brassica oleracea [Dosz 2014]
- 0.85 µmol/min/mg (counter-current chromatography fraction, pH and temperature not specified in the publication); Brassica oleracea [Wade 2015a]
- 1.09-1.68 µmol/min/mg (enzyme from roots of the different cultivars, pH not specified in the publication, glucose assay, 40°C); Brassica oleracea [Dosz 2014]
- 1.12 µmol/min/mg (counter-current chromatography fraction, pH and temperature not specified in the publication); Moringa oleifera [Wade 2015a]
- 1.24 µmol/min/mg (crude enzyme, pH 7.5, 25°C, substrate sinigrin); Brassica nigra [Okunade 2015]
- 1.27-1.85 µmol/min/mg (enzyme from leaves of the different cultivars, pH not specified in the publication, glucose assay, 40°C); Brassica oleracea [Dosz 2014]
- 1.31 µmol/min/mg; Lepidium sativum [Durham 1989]
- 1.58 µmol/min/mg (counter-current chromatography fraction, pH and temperature not specified in the publication); Raphanus sativus [Wade 2015a]
- 1.916 µmol/min/mg (hydrolysis of sinigrin); Aspergillus niger [Ohtsuru 1973a]
- 1.96-2.39 µmol/min/mg (enzyme from leaves of the different cultivars, pH not specified in the publication, glucose assay, 40°C); Brassica oleracea [Dosz 2014]
- 10.07 µmol/min/mg; Aspergillus sydowii [Ohtsuru 1969a]
- 11.5 µmol/min/mg; Enterobacter cloacae [Tani 1974a]
- 111 µmol/min/mg (hydrolysis of sinigrin); Aspergillus sydowii [Ohtsuru 1969b]
- 114 µmol/min/mg (myrosinase I); Brassica napus [James 1991]
- 13.08-15.62 µmol/min/mg (enzyme from florets of the different cultivars, pH not specified in the publication, AITC assay, 25°C); Brassica oleracea [Dosz 2014]
- 14.46-20.6 µmol/min/mg (enzyme from leaves of the different cultivars, pH not specified in the publication, AITC assay, 25°C); Brassica oleracea [Dosz 2014]
- 164 µmol/min/mg; Raphanus sativus [Shikita 1999]
- 175 µmol/min/mg; Brassica napus [Haertel 2002]
- 2.04 µmol/min/mg (crude enzyme, pH 7.5, 25°C, substrate sinigrin); Brassica juncea var. juncea [Okunade 2015]
- 2.42 µmol/min/mg (counter-current chromatography fraction, pH and temperature not specified in the publication); Sinapis alba [Wade 2015a]
- 20 µmol/min/mg; Brevicoryne brassicae [Jones 2001]
- 24.3 µmol/min/mg (purified recombinant enzyme); Carica papaya [Wang 2009]
- 25.33 µmol/min/mg (enzyme form Cc); Brassica napus [Bones 1989]
- 28 µmol/min/mg; Brevicoryne brassicae [Pontoppidan 2001]
- 28.94 µmol/min/mg (enzyme form Ca); Brassica napus [Bones 1989]
- 283 µmol/min/mg (myrosinase II); Brassica napus [James 1991]
- 3.12 µmol/min/mg (purified native enzyme, pH 6.0, 37°C, substrate sinigrin); Lepidium latifolium [Bhat 2015]
- 32.11 µmol/min/mg (enzyme form Cb); Brassica napus [Bones 1989]
- 4.44-10.68 µmol/min/mg (enzyme from roots of the different cultivars, pH not specified in the publication, AITC assay, 25°C); Brassica oleracea [Dosz 2014]
- 44-66 µmol/min/mg; Crambe hispanica subsp. abyssinica [Bernardi 2003]
- 5.26 µmol/min/mg (hydrolysis of p-nitrophenyl beta-glucoside); Aspergillus sydowii [Ohtsuru 1969b]
- 5.8 µmol/min/mg (purified enzyme, pH 7.0, 40°C); Brassica oleracea [Mahn 2014]
- 6.37-15.3 µmol/min/mg (enzyme from roots of the different cultivars, pH not specified in the publication, AITC assay, 25°C); Brassica oleracea [Dosz 2014]
- 6.87-14.7 µmol/min/mg (enzyme from leaves of the different cultivars, pH not specified in the publication, AITC assay, 25°C); Brassica oleracea [Dosz 2014]
- 60 µmol/min/mg (myrosinase C); Sinapis alba [Bjoerkman 1972]
- 91 µmol/min/mg (purified recombinant enzyme TGG2, pH 5.5, 37°C); Arabidopsis thaliana [Zhou 2012]
- 99.6 µmol/min/mg (purified recombinant enzyme TGG1, pH 5.5, 37°C); Arabidopsis thaliana [Zhou 2012]

References:
[Bones 1989] Bones, A.; Slupphaug, G. Purification, characterization and partial amino acid sequencing of beta-thioglucosidase from Brassica napus (1989), J. Plant Physiol., 134, 722-729.
[Durham 1989] Durham, P.L.; Poulton, J.E. Effect of castanospermine and related polyhydroxyalkaloids on purified myrosinase from Lepidium sativum seedlings (1989), Plant Physiol., 90, 48-52.
[MacLeod 1987] MacLeod, A.J.; Rossiter, J.T. Degradation of 2-hydroxybut-3-enylglucosinolate (progoitrin) (1987), Phytochemistry, 26, 669-673.
[Uda 1986a] Uda, Y.; Kurata, T.; Arakawa, N. Effects of thiol compounds on the formation of nitriles from glucosinolates (1986), Agric. Biol. Chem., 50, 2741-2746.
[Uda 1986b] Uda, Y.; Kurata, T.; Arakawa, N. Effects of pH and ferrous ion on the degradation of glucosinolates by myrosinase (1986), Agric. Biol. Chem., 50, 2735-2740.
[Palmieri 1982] Palmieri, S.; Leoni, O.; Iori, R. A steady-state kinetics study of myrosinase with direct ultraviolet spectrophotometric assay (1982), Anal. Biochem., 123, 320-324.
[Ohtsuru 1979a] Ohtsuru, M.; Kawatani, H. Studies on the myrosinase from Wasabia japonica: purification and some properties of Wasabi myrosinase (1979), Agric. Biol. Chem., 43, 2249-2255.
[Ohtsuru 1979b] Ohtsuru, M.; Hata, T. The interaction of L-ascorbic acid with the active center of myrosinase (1979), Biochim. Biophys. Acta, 567, 384-391.
[Tsuruo 1968a] Tsuruo, I.; Hata, T. Studies on the myrosinase in mustard seed. Part III. On the effect of neutral salts (1968), Agric. Biol. Chem., 32, 479-483.
[Tani 1974a] Tani, N.; Ohtsuru, M.; Hata, T. Purification and general characteristics of bacterial myrosinase produced by Enterobacter cloacae (1974), Agric. Biol. Chem., 38, 1623-1630.
[Ohtsuru 1973a] Ohtsuru, M.; Hata, T. General characterization of the intracellular myrosinase from Aspergillus niger (1973), Agric. Biol. Chem., 37, 2543-2548.
[Bjoerkman 1973] Bjoerkman, R.; Loennerdal, B. Studies on myrosinases. III. Enzymatic properties of myrosinases from Sinapis alba and Brassica napus seeds (1973), Biochim. Biophys. Acta, 327, 121-131.
[Ohtsuru 1973c] Ohtsuru, M.; Hata, T. Studies on the functional groups of plant myrosinase (1973), Agric. Biol. Chem., 37, 269-275.
[Bjoerkman 1972] Bjoerkman, R.; Janson, J.C. Studies on myrosinases. I. Purification and characterization of a myrosinase from white mustard seed (Sinapis alba, L.) (1972), Biochim. Biophys. Acta, 276, 508-518.
[Ohtsuru 1969a] Ohtsuru, M.; Tsuruo, I.; Hata, T. Studies on fungous myrosinase. Part I. Production, purification and some characteristics (1969), Agric. Biol. Chem., 33, 1309-1314.
[Ohtsuru 1969b] Ohtsuru, M.; Tsuruo, I.; Hata, T. Studies on fungous myrosinase. Part III. On the beta-glucosidase activity of fungous myrosinase and the relationship of fungous and plant myrosinases to beta-glucosidases (1969), Agric. Biol. Chem., 33, 1320-1325.
[Ohtsuru 1969c] Ohtsuru, M.; Tsuruo, I.; Hata, T. Studies on fungous myrosinase. Part II. Effects of various reagents on its enzymatic activities (1969), Agric. Biol. Chem., 33, 1315-1319.
[Tsuruo 1968b] Tsuruo, I.; Hata, T. Studies on myrosinase in mustard seed. Part IV. Sugar and glucosides as competitive inhibitors (1968), Agric. Biol. Chem., 32, 1420-1424.
[James 1991] James, D.C.; Rossiter, J.T. Development and characteristics of myrosinase in Brassica napus during early seedling growth (1991), Physiol. Plant., 82, 163-170.
[Shikita 1999] Shikita, M.; Fahey, J.W.; Golden, R.R.; Holtzclaw, W.D.; Talalay, P. An unusual case of uncompetitive activation' by ascorbic acid: purification and kinetic properties of a myrosinase from Raphanus sativus seedlings (1999), Biochem. J., 341, 725-732.
[Jwanny 1995] Jwanny, E.W.; El-Sayed, S.T.; Rashad, M.M.; Mahmoud, A.E.; Abdallah, N.M. Myrosinase from roots of Raphanus sativus (1995), Phytochemistry, 39, 1301-1303.
[Iori 1996] Iori, R.; Rollin, P.; Streicher, H.; Thiem, J.; Palmieri, S. The myrosinase-glucosinolate interaction mechanism studied using some synthetic competitive inhibitors (1996), FEBS Lett., 385, 87-90.
[Botti 1995] Botti, M.G.; Taylor, M.G.; Botting, N.P. Studies on the mechanism of myrosinase. Investigation of the effect of glycosyl acceptors on enzymatic activity (1995), J. Biol. Chem., 270, 20530-20535.
[El-Sayed 1994] El-Sayed, S.T.; Jwanny, E.W. Glycosidases of turnip leaf tissues (1994), Appl. Biochem. Biotechnol., 49, 11-22.
[Pontoppidan 2001] Pontoppidan, B.; Ekbom, B.; Eriksson, S.; Meijer, J. Purification and characterization of myrosinase from the cabbage aphid (Brevicoryne brassicae), a brassica herbivore (2001), Eur. J. Biochem., 268, 1041-1048.
[Jones 2001] Jones, A.M.; Bridges, M.; Bones, A.M.; Cole, R.; Rossiter, J.T. Purification and characterisation of a non-plant myrosinase from the cabbage aphid Brevicoryne brassicae (L.) (2001), Insect Biochem. Mol. Biol., 31, 1-5.
[Bernardi 2003] Bernardi, R.; Finiguerra, M.G.; Rossi, A.A.; Palmieri, S. Isolation and biochemical characterization of a basic myrosinase from ripe Crambe abyssinica seeds, highly specific for epi-progoitrin (2003), J. Agric. Food Chem., 51, 2737-2744.
[Bourderioux 2005] Bourderioux, A.; Lefoix, M.; Gueyrard, D.; Tatibouet, A.; Cottaz, S.; Arzt, S.; Burmeister, W.P.; Rollin, P. The glucosinolate-myrosinase system. New insights into enzyme-substrate interactions by use of simplified inhibitors (2005), Org. Biomol. Chem., 3, 1872-1879.
[Haertel 2002] Haertel, F.V.; Brandt, A. Characterization of a Brassica napus myrosinase expressed and secreted by Pichia pastoris (2002), Protein Expr. Purif., 24, 221-226.
[Kim 2006] Kim, H.J.; Chen, F.; Wang, X.; Choi, J.H. Effect of methyl jasmonate on phenolics, isothiocyanate, and metabolic enzymes in radish sprout (Raphanus sativus L.) (2006), J. Agric. Food Chem., 54, 7263-7269.
[Andersson 2009] Andersson, D.; Chakrabarty, R.; Bejai, S.; Zhang, J.; Rask, L.; Meijer, J. Myrosinases from root and leaves of Arabidopsis thaliana have different catalytic properties (2009), Phytochemistry, 70, 1345-1354.
[Wang 2009] Wang, M.; Li, D.; Sun, X.; Zhu, Y.; Nong, H.; Zhang, J. Characterization of a root-specific ?-thioglucoside glucohydrolase gene in Carica papaya and its recombinant protein expressed in Pichia pastoris (2009), Plant Sci., 177, 716-723.
[Ahuja 2011] Ahuja, I.; Borgen, B.H.; Hansen, M.; Honne, B.I.; Mueller, C.; Rohloff, J.; Rossiter, J.T.; Bones, A.M. Oilseed rape seeds with ablated defence cells of the glucosinolate-myrosinase system. Production and characteristics of double haploid MINELESS plants of Brassica napus L. (2011), J. Exp. Bot., 62, 4975-4993.
[Nong 2010] Nong, H.; Zhang, J.M.; Li, D.Q.; Wang, M.; Sun, X.P.; Zhu, Y.J.; Meijer, J.; Wang, Q.H. Characterization of a novel beta-thioglucosidase CpTGG1 in Carica papaya and its substrate-dependent and ascorbic acid-independent O-beta-glucosidase activity (2010), J. Integr. Plant Biol., 52, 879-890.
[Braschi 2011] Braschi, I.; Leoni, O.; Cinti, S.; Palmieri, S.; Gessa, C. Activity of myrosinase from Sinapis alba seeds immobilized into Ca-polygalacturonate as a simplified model of soil-root interface mucigel (2011), Plant Soil, 339, 209-218.
[Oliviero 2014] Oliviero, T.; Verkerk, R.; Van Boekel, M.A.; Dekker, M. Effect of water content and temperature on inactivation kinetics of myrosinase in broccoli (Brassica oleracea var. italica) (2014), Food Chem., 163, 197-201.
[Mahn 2014] Mahn, A.; Angulo, A.; Cabanas, F. Purification and characterization of broccoli (Brassica oleracea var. italica) myrosinase (beta-thioglucosidase glucohydrolase) (2014), J. Agric. Food Chem., 62, 11666-11671.
[Dosz 2014] Dosz, E.B.; Ku, K.M.; Juvik, J.A.; Jeffery, E.H. Total myrosinase activity estimates in brassica vegetable produce (2014), J. Agric. Food Chem., 62, 8094-8100.
[Wade 2015a] Wade, K.L.; Ito, Y.; Ramarathnam, A.; Holtzclaw, W.D.; Fahey, J.W. Purification of active myrosinase from plants by aqueous two-phase counter-current chromatography (2015), Phytochem. Anal., 26, 47-53.
[Loebers 2014] Loebers, A.; Mueller-Uri, F.; Kreis, W. A young root-specific gene (ArMY2) from horseradish encoding a MYR II myrosinase with kinetic preference for the root-specific glucosinolate gluconasturtiin (2014), Phytochemistry, 99, 26-35.
[Zhou 2012] Zhou, C.; Tokuhisa, J.G.; Bevan, D.R.; Esen, A. Properties of beta-thioglucoside hydrolases (TGG1 and TGG2) from leaves of Arabidopsis thaliana (2012), Plant Sci., 191-192, 82-92.
[Bhat 2019] Bhat, R.; Vyas, D. Myrosinase insights on structural, catalytic, regulatory, and environmental interactions (2019), Crit. Rev. Biotechnol., 39, 508-523 .
[Okunade 2015] Okunade, O.A.; Ghawi, S.K.; Methven, L.; Niranjan, K. Thermal and pressure stability of myrosinase enzymes from black mustard (Brassica nigra L. W.D.J. Koch. var. nigra), brown mustard (Brassica juncea L. Czern. var. juncea) and yellow mustard (Sinapsis alba L. subsp. maire) seeds (2015), Food Chem., 187, 485-490 .
[Roman 2018] Roman, J.; Castillo, A.; Cottet, L.; Mahn, A. Kinetic and structural study of broccoli myrosinase and its interaction with different glucosinolates (2018), Food Chem., 254, 87-94 .
[Wang 2015] Wang, Z.; Yang, R.; Guo, L.; Fang, M.; Zhou, Y.; Gu, Z. Effects of abscisic acid on glucosinolate content, isothiocyanate formation and myrosinase activity in cabbage sprouts (2015), Int. J. Food Sci. Technol., 50, 1839-1846 .
[Bhat 2015] Bhat, R.; Kaur, T.; Khajuria, M.; Vyas, R.; Vyas, D. Purification and characterization of a novel redox-regulated isoform of myrosinase (beta-thioglucoside glucohydrolase) from Lepidium latifolium L. (2015), J. Agric. Food Chem., 63, 10218-10226 .